Fumarase Deficiency (SMP0000547, PW000523)

Organism: Homo sapiens
Category: Metabolite Pathway / Disease

Summary:
Fumarase deficiency, also called fumaric aciduria, is a rare inborn error of metabolism (IEM) and autosomal recessive metabolic disorder caused by a defective mitochondrial fumarate hydratase. Fumarate hydratase catalyzes the conversion of fumaric acid into L-Malic acid or other way around. This disorder is characterized by a large accumulation of fumaric acid in the mitochondrial. Symptoms of the disorder include microcephaly (i.e. small head), severe developmental delay, hypotonia (i.e. weak muscle), and etc. Treatment with oral malic acid is very effective since malic acid can keep the Krebs cycle to function. Fumarase deficiency has been reported in approximately 100 people.

Reactions:
1. Transport: Pyruvic acid [Cytosol] => Pyruvic acid [Mitochondrial Matrix]; transporter: Mitochondrial pyruvate carrier 1 (MPC1) in Mitochondrial Matrix
2. Pyruvic acid + Adenosine triphosphate + Hydrogen carbonate => Oxalacetic acid + Phosphate + Adenosine diphosphate; enzyme: Pyruvate carboxylase, mitochondrial (PC); EC 6.4.1.1; in Mitochondrial Matrix
3. Pyruvic acid + Coenzyme A + NAD => Acetyl-CoA + Carbon dioxide + NADH; enzyme: Pyruvate dehydrogenase complex (DLAT, PDHB, DLD, PDHA1); EC 1.2.4.1; in Mitochondrial Matrix
4. Acetyl-CoA + Water + Oxalacetic acid => Coenzyme A + Citric acid; enzyme: Citrate synthase, mitochondrial (CS); EC 2.3.3.1; in Mitochondrial Matrix
5. Citric acid <=> Water + cis-Aconitic acid; enzyme: Aconitate hydratase, mitochondrial (ACO2); EC 4.2.1.3; in Mitochondrion
6. Water + cis-Aconitic acid <=> Isocitric acid; enzyme: Aconitate hydratase, mitochondrial (ACO2); EC 4.2.1.3; in Mitochondrion
7. Isocitric acid + NAD => Carbon dioxide + Oxoglutaric acid + NADH + Hydrogen Ion; enzyme: Isocitrate dehydrogenase (IDH3G, IDH3B, IDH3A); EC 1.1.1.41; in Mitochondrial Matrix
8. Coenzyme A + Oxoglutaric acid + NAD => Succinyl-CoA + Carbon dioxide + NADH + Hydrogen Ion; enzyme: Oxoglutarate dehydrogenase complex (DHTKD1, DLST, DLD); EC 1.2.4.2; in Mitochondrial Matrix
9. Succinyl-CoA + Phosphate + Guanosine diphosphate <=> Succinic acid + Coenzyme A + Guanosine triphosphate; enzyme: Succinyl-CoA ligase (SUCLG2, SUCLG1); in Mitochondrial Matrix
10. Coenzyme Q10 + Succinic acid + FAD <=> Fumaric acid + FADH + QH2; enzyme: Succinate dehydrogenase (SDHC, SDHB, SDHD, SDHA); EC 1.3.5.1; in Mitochondrial Inner Membrane
11. L-Malic acid + NAD <=> Oxalacetic acid + NADH + Hydrogen Ion; enzyme: Malate dehydrogenase, cytoplasmic (MDH1); in Mitochondrial Matrix
12. L-Malic acid <=> Fumaric acid + Water; enzyme: Fumarate hydratase, mitochondrial (FH); EC 4.2.1.2; in Mitochondrial Matrix

Linked pathways:
Glutamate Metabolism (SMP0000072) via Oxoglutaric acid; Ketone Body Metabolism (SMP0000071) via Acetyl-CoA; Valine, Leucine, and Isoleucine Degradation (SMP0000032) via Acetyl-CoA; Oxidation of Branched-Chain Fatty Acids (SMP0000030) via Acetyl-CoA; Lysine Degradation (SMP0000037) via Acetyl-CoA; Glycolysis (SMP0000040) via Pyruvic acid; Alanine Metabolism (SMP0000055) via Oxalacetic acid, Oxoglutaric acid; Fatty Acid Metabolism (SMP0000051) via Acetyl-CoA; Urea Cycle (SMP0000059) via Fumaric acid; Aspartate Metabolism (SMP0000067) via Oxalacetic acid, Fumaric acid; Tryptophan Metabolism (SMP0000063) via Acetyl-CoA; Pyruvate Metabolism (SMP0000060) via Pyruvic acid, Oxalacetic acid, Acetyl-CoA; Mitochondrial Electron Transport Chain (SMP0000355) via FADH; Malate-Aspartate Shuttle (SMP0000129) via Oxalacetic acid, Oxoglutaric acid; Gluconeogenesis (SMP0000128) via Oxalacetic acid, Oxoglutaric acid, Pyruvic acid; Tyrosine Metabolism (SMP0000006) via Fumaric acid; Glucose-Alanine Cycle (SMP0000127) via Oxoglutaric acid; Propanoate Metabolism (SMP0000016) via Acetyl-CoA, Succinic acid; Arginine and Proline Metabolism (SMP0000020) via Fumaric acid

Proteins:
Mitochondrial pyruvate carrier 1 (MPC1, Q9Y5U8); Succinate dehydrogenase [ubiquinone] flavoprotein subunit, mitochondrial (SDHA, P31040); Succinate dehydrogenase [ubiquinone] cytochrome b small subunit, mitochondrial (SDHD, O14521); Succinate dehydrogenase cytochrome b560 subunit, mitochondrial (SDHC, Q99643); Pyruvate dehydrogenase E1 component subunit beta, mitochondrial (PDHB, P11177); Pyruvate carboxylase, mitochondrial (PC, P11498); Aconitate hydratase, mitochondrial (ACO2, Q99798); Dihydrolipoyllysine-residue succinyltransferase component of 2-oxoglutarate dehydrogenase complex, mitochondrial (DLST, P36957); Succinyl-CoA ligase [GDP-forming] subunit beta, mitochondrial (SUCLG2, Q96I99); Succinyl-CoA ligase [ADP/GDP-forming] subunit alpha, mitochondrial (SUCLG1, P53597); Isocitrate dehydrogenase [NAD] subunit alpha, mitochondrial (IDH3A, P50213); Isocitrate dehydrogenase [NAD] subunit gamma, mitochondrial (IDH3G, P51553); Isocitrate dehydrogenase [NAD] subunit beta, mitochondrial (IDH3B, O43837); Fumarate hydratase, mitochondrial (FH, P07954); Malate dehydrogenase, cytoplasmic (MDH1, P40925); Probable 2-oxoglutarate dehydrogenase E1 component DHKTD1, mitochondrial (DHTKD1, Q96HY7); Pyruvate dehydrogenase E1 component subunit alpha, somatic form, mitochondrial (PDHA1, P08559); Citrate synthase, mitochondrial (CS, O75390); Dihydrolipoyllysine-residue acetyltransferase component of pyruvate dehydrogenase complex, mitochondrial (DLAT, P10515); Dihydrolipoyl dehydrogenase, mitochondrial (DLD, P09622); Succinate dehydrogenase [ubiquinone] iron-sulfur subunit, mitochondrial (SDHB, P21912)

Metabolites:
Acetyl-CoA; Adenosine diphosphate; Adenosine triphosphate; Carbon dioxide; Citric acid; Coenzyme A; Coenzyme Q10; FAD; FADH; Fumaric acid; Guanosine diphosphate; Guanosine triphosphate; Hydrogen Ion; Hydrogen carbonate; Isocitric acid; L-Malic acid; NAD; NADH; Oxalacetic acid; Oxoglutaric acid; Phosphate; Pyruvic acid; QH2; Succinic acid; Succinyl-CoA; Water; cis-Aconitic acid

References:
PMID 2314594, PMID 16746382, PMID 9765291, PMID 18502856, PMID 9325289, PMID 171557, PMID 22628558, PMID 2227443, PMID 2748588, PMID 3034892, PMID 2323578, PMID 1702713, PMID 2376596, PMID 16554811, PMID 3174635, PMID 3191998, PMID 8406489, PMID 3693355, PMID 3278312, PMID 9809442, PMID 12549038